Abtb3 (MGI:MGI:1921257)
Organism: Mus musculus
Type: Gene Ontology causal activity model

Annotated activities:
- Abtb3 has PDZ domain binding; input Dlg4 [physical interaction: PMID 37261953]
- Abtb3 has PDZ domain binding; input Dlg2 [physical interaction: PMID 37261953]
- Abtb3 has PDZ domain binding; input Dlg3 [physical interaction: PMID 37261953]
- Abtb3 has PDZ domain binding; input Pick1 [physical interaction: PMID 37261953]
- Abtb3 acts causally upstream of or within protein stabilization (occurs in glutamatergic synapse; occurs in inhibitory interneuron; primary input Dlg4) [direct assay: PMID 37261953]
- Abtb3 acts causally upstream of or within synaptic transmission, glutamatergic [mutant phenotype: PMID 37261953]
- Abtb3 acts causally upstream of or within exploration behavior [mutant phenotype: PMID 37261953]
- Abtb3 has protein binding; input Dlg4 [physical interaction: PMID 37261953]
- Abtb3 has protein binding; input Atxn1 [physical interaction: PMID 37261953]
- Abtb3 has protein binding; input Atxn1l [physical interaction: PMID 37261953]
Other statements:
- Abtb3 (located in glutamatergic synapse (part of inhibitory interneuron)) [direct assay: PMID 37261953]